TFB3 (SGD:S000002868)
Organism: Saccharomyces cerevisiae S288C
Type: Gene Ontology causal activity model

Annotated activities:
- TFB3 acts in nucleotide-excision repair [PMID 10681587]
- TFB3 acts causally upstream of or within transcriptional start site selection at RNA polymerase II promoter [PMID 39287137]
- TFB3 acts in transcription by RNA polymerase II [PMID 19818408]
- TFB3 has zinc ion binding [PMID 30358795]
Other statements:
- TFB3 (contributes to RNA polymerase II complex binding) [PMID 19818408]
- TFB3 (part of transcription factor TFIIH holo complex) [PMID 19818408]
- TFB3 (part of transcription factor TFIIK complex) [PMID 19818408]